ion channel
Organism: Homo sapiens
Source: OmniPath, functional category of intercellular communication

Members (405):
ALG10, ANK2, ANK3, ANO1, ANO2, ANO6, ANXA9, AOC1, AQP1, AQP10, AQP11, AQP12A, AQP12B, AQP2, AQP3, AQP4, AQP5, AQP7, AQP9, ARRB1, ARRB2, ASIC1, ASIC2, ASIC3, ASIC4, ASIC5, BEST1, BEST2, BEST3, BEST4, CABP1, CACHD1, CACNA1A, CACNA1B, CACNA1C, CACNA1D, CACNA1E, CACNA1F, CACNA1G, CACNA1H, CACNA1I, CACNA1S, CACNA2D1, CACNA2D2, CACNA2D3, CACNA2D4, CACNB1, CACNB2, CACNB4, CACNG1
CACNG2, CACNG3, CACNG4, CACNG5, CACNG6, CACNG7, CACNG8, CALHM1, CALHM2, CALHM3, CALHM4, CALHM5, CALHM6, CAMK2D, CASK, CATSPER1, CATSPER2, CATSPER3, CATSPER4, CFTR, CHRFAM7A, CHRNA1, CHRNA10, CHRNA2, CHRNA3, CHRNA4, CHRNA5, CHRNA6, CHRNA7, CHRNA9, CHRNB1, CHRNB2, CHRNB3, CHRNB4, CHRND, CHRNE, CHRNG, CLCA4, CLCN1, CLCN2, CLCN4, CLCN5, CLCN6, CLCNKA, CLCNKB, CLDN10, CLDN17, CLDN4, CLIC1, CLIC2
CLIC5, CNGA1, CNGA2, CNGA3, CNGA4, CNGB1, CNGB3, CRISP2, CRISP3, DCD, DLG2, DLGAP2, DLGAP3, DLGAP4, DPP10, DPP6, ENKUR, ESRRB, FXYD1, FXYD4, FXYD5, FXYD6, FXYD6P3, FXYD7, GABBR2, GABRA1, GABRA2, GABRA3, GABRA4, GABRA5, GABRA6, GABRB1, GABRB2, GABRB3, GABRD, GABRE, GABRG1, GABRG2, GABRG3, GABRP, GABRQ, GABRR1, GABRR2, GABRR3, GJC1, GLRA1, GLRA2, GLRA3, GLRB, GRIA1
GRIA2, GRIA3, GRIA4, GRID1, GRID2, GRIK1, GRIK2, GRIK3, GRIK4, GRIK5, GRIN1, GRIN2A, GRIN2B, GRIN2C, GRIN2D, GRIN3A, GRIN3B, HCN1, HCN2, HCN3, HCN4, HTR3A, HTR3B, HTR3C, HTR3D, HTR3E, HVCN1, IL16, IPPK, ITPR1, ITPR2, JPH2, KBTBD13, KCNA1, KCNA10, KCNA2, KCNA3, KCNA4, KCNA5, KCNA6, KCNA7, KCNAB1, KCNB1, KCNB2, KCNC1, KCNC2, KCNC3, KCNC4, KCND1, KCND2
KCND3, KCNE1, KCNE2, KCNE3, KCNE4, KCNE5, KCNF1, KCNG1, KCNG2, KCNG3, KCNG4, KCNH1, KCNH2, KCNH3, KCNH4, KCNH5, KCNH6, KCNH7, KCNH8, KCNIP1, KCNIP2, KCNIP4, KCNJ1, KCNJ10, KCNJ11, KCNJ12, KCNJ13, KCNJ14, KCNJ15, KCNJ16, KCNJ18, KCNJ2, KCNJ3, KCNJ4, KCNJ5, KCNJ6, KCNJ8, KCNJ9, KCNK1, KCNK10, KCNK12, KCNK13, KCNK15, KCNK16, KCNK17, KCNK18, KCNK2, KCNK3, KCNK4, KCNK5
KCNK6, KCNK7, KCNK9, KCNMA1, KCNMB1, KCNMB2, KCNMB3, KCNMB4, KCNN1, KCNN2, KCNN3, KCNN4, KCNQ1, KCNQ2, KCNQ3, KCNQ4, KCNQ5, KCNS1, KCNS2, KCNS3, KCNT1, KCNT2, KCNU1, KCNV1, KCNV2, KCTD3, LRRC26, LRRC38, LRRC52, LRRC55, LRRC8A, LRRC8B, LRRC8C, LRRC8D, LRRC8E, MCOLN1, MCOLN2, MCOLN3, MIP, MLC1, MMD, MS4A1, NALCN, NHERF2, NNAT, NOX1, OPN4, ORAI1, ORAI2, ORAI3
OTOP1, OTOP2, OTOP3, P2RX1, P2RX2, P2RX3, P2RX4, P2RX5, P2RX6, P2RX7, P2RY2, P2RY6, PACS2, PANX1, PANX2, PANX3, PIEZO2, PKD1, PKD1L1, PKD1L2, PKD1L3, PKD2, PKD2L1, PKD2L2, PKDREJ, PLLP, PLP2, PPP1R9B, PPP5C, PRKCE, RYR3, SCN10A, SCN11A, SCN1A, SCN1B, SCN2A, SCN2B, SCN3A, SCN3B, SCN4A, SCN4B, SCN5A, SCN7A, SCN8A, SCN9A, SCNN1A, SCNN1B, SCNN1D, SCNN1G, SIGMAR1
SLC16A3, SLC26A1, SLC26A6, SLC26A9, SLC9A1, SLC9C1, STAC, STOM, STOML1, STOML3, TM9SF2, TMC1, TMC2, TMC3, TMC4, TMC5, TMC6, TMC7, TMC8, TMEM120A, TMEM120B, TMEM150C, TMEM37, TMEM63A, TMEM63B, TMEM63C, TPCN1, TPCN2, TRPA1, TRPC1, TRPC3, TRPC4, TRPC5, TRPC6, TRPC7, TRPM1, TRPM2, TRPM3, TRPM4, TRPM5, TRPM6, TRPM7, TRPM8, TRPV1, TRPV2, TRPV3, TRPV4, TRPV5, TRPV6, TTYH1
TTYH2, TTYH3, UCP1, WNK4, ZACN